Pathway: tetrahydrofolate interconversion
Organism: Clostridium perfringens (strain 13 / Type A)

Class: One-carbon metabolism

Member: Formate--tetrahydrofolate ligase, gene fhs (CPE2469), UniProt Q8XHL4, EC 6.3.4.3
  (6S)-5,6,7,8-tetrahydrofolate + formate + ATP = (6R)-10-formyltetrahydrofolate + ADP + phosphate [RHEA:20221]
  Evidence for the pathway: by sequence model
Member: Bifunctional protein FolD, gene folD (CPE1823), UniProt Q8XJD7, EC 1.5.1.5, 3.5.4.9
  (6R)-5,10-methylene-5,6,7,8-tetrahydrofolate + NADP(+) = (6R)-5,10-methenyltetrahydrofolate + NADPH [RHEA:22812]
  (6R)-5,10-methenyltetrahydrofolate + H2O = (6R)-10-formyltetrahydrofolate + H(+) [RHEA:23700]
  Evidence for the pathway: by sequence model
Member: Serine hydroxymethyltransferase, gene glyA (CPE1929), UniProt Q8XJ32, EC 2.1.2.1
  (6R)-5,10-methylene-5,6,7,8-tetrahydrofolate + glycine + H2O = (6S)-5,6,7,8-tetrahydrofolate + L-serine [RHEA:15481]
  Cofactors: pyridoxal 5'-phosphate
  Location: Cytoplasm
  Function: Catalyzes the reversible interconversion of serine and glycine with tetrahydrofolate (THF) serving as the one-carbon carrier. This reaction serves as the major source of one-carbon groups required for the biosynthesis of purines, thymidylate, methionine, and other important biomolecules. Also exhibits THF-independent aldolase activity toward beta-hydroxyamino acids, producing glycine and aldehydes, via a retro-aldol mechanism.
  Evidence for the pathway: by sequence model
